MNXR176707: L-serine-phosphatidylethanolamine phosphatidyltransferase

Reaction: ethanolamine + 22:0-18:3-PS = 22:0-18:3-PE + L-serine
Mass and charge balanced.
Compounds:
- ethanolamine (MNXM218; chebi:57603), C2H8NO, charge 1, SMILES [NH3+]CCO
- 22:0-18:3-PS (MNXM32629; chebi:191358), C46H83NO10P, charge -1, SMILES CC/C=C\C/C=C\C/C=C\CCCCCCCC(=O)O[C@H](COC(=O)CCCCCCCCCCCCCCCCCCCCC)COP(=O)([O-])OC[C@H]([NH3+])C(=O)[O-]
- 22:0-18:3-PE (MNXM32628; chebi:191343), C45H84NO8P, charge 0, SMILES CC/C=C\C/C=C\C/C=C\CCCCCCCC(=O)O[C@H](COC(=O)CCCCCCCCCCCCCCCCCCCCC)COP(=O)([O-])OCC[NH3+]
- L-serine (MNXM737787; chebi:33384), C3H7NO3, charge 0, SMILES [NH3+][C@@H](CO)C(=O)[O-]
EC numbers: 2.7.8.29 (L-serine-phosphatidylethanolamine phosphatidyltransferase)

The same reaction in each source database:
- ModelSEED rxn23694 (L-serine-phosphatidylethanolamine phosphatidyltransferase; L-1-phosphatidylethanolamine:L-serine phosphatidyltransferase; PTDSS2 (gene name); RXN-1382.c.metaexp.CPD-8391_CPD-8406; phosphatidylserine synthase 2; serine-exchange enzyme II): L-Serine + 1-22:0-2-18:3-phosphatidylethanolamine = Aminoethanol + 1-22:0-2-18:3-phosphatidylserine
- ModelSEED rxn37212 (L-serine-phosphatidylethanolamine phosphatidyltransferase; L-1-phosphatidylethanolamine:L-serine phosphatidyltransferase; PTDSS2 (gene name); RXN-1382.e.metaexp.CPD-8391_CPD-8406; phosphatidylserine synthase 2; serine-exchange enzyme II): L-Serine + 1-22:0-2-18:3-phosphatidylethanolamine = Aminoethanol + 1-22:0-2-18:3-phosphatidylserine
